Selenocysteinyl-tRNA(Sec) biosynthesis in Vibrio cholerae serotype O1 (strain M66-2)

Class: Aminoacyl-tRNA biosynthesis

Sub-pathway: L-seryl-tRNA(Sec) from L-serine and tRNA(Sec)
Step 1 of 1: Serine--tRNA ligase, gene serS (VCM66_1066), UniProt C3LU07, EC 6.1.1.11
  tRNA(Ser) + L-serine + ATP = L-seryl-tRNA(Ser) + AMP + diphosphate + H(+) [RHEA:12292]
  tRNA(Sec) + L-serine + ATP = L-seryl-tRNA(Sec) + AMP + diphosphate + H(+) [RHEA:42580]
  Location: Cytoplasm
  Evidence for the pathway: by sequence model
